RSPH6A (Homo sapiens): relations recorded in Comparative Toxicogenomics Database

RSPH6A is affected by Licochalcone B [PMID 33647349]; cisplatin [PMID 27392435]; maleic acid [PMID 28392987]; paracetamol [PMID 22230336]; permethrin [PMID 37047231]; silicon dioxide [PMID 25895662]; valproic acid [PMID 29154799].